secologanin + reduced [NADPH--hemoprotein reductase] + O2 = secoxyloganin + oxidized [NADPH--hemoprotein reductase] + H2O + 2 H(+)
Rhea reaction RHEA:72667

Left side:
- secologanin [(−)-secologanin]: CHEBI:18002; formula C17H24O10, charge 0; SMILES C=C[C@H]1[C@H](O[C@@H]2O[C@H](CO)[C@@H](O)[C@H](O)[C@H]2O)OC=C(C(=O)OC)[C@H]1CC=O
- reduced [NADPH--hemoprotein reductase]: GENERIC:11964; reactive part FMNH2 (CHEBI:57618)
- O2 [dioxygen]: CHEBI:15379; formula O2, charge 0; SMILES O=O
Right side:
- secoxyloganin [secoxyloganin(1−)]: CHEBI:192364; formula C17H23O11, charge -1; SMILES C=C[C@H]1[C@H](O[C@@H]2O[C@H](CO)[C@@H](O)[C@H](O)[C@H]2O)OC=C(C(=O)OC)[C@H]1CC(=O)[O-]
- oxidized [NADPH--hemoprotein reductase]: GENERIC:11965; reactive part FMN (CHEBI:58210)
- H2O [water]: CHEBI:15377; formula H2O, charge 0; SMILES O
- 2 x H(+) [hydron]: CHEBI:15378; formula H, charge 1; SMILES [H+]
Reaction SMILES (left to right): C=C[C@H]1[C@H](O[C@@H]2O[C@H](CO)[C@@H](O)[C@H](O)[C@H]2O)OC=C(C(=O)OC)[C@H]1CC=O.CC1=C(C)C=C2C(=C1)NC1=C(NC(=O)NC1=O)N2C[C@H](O)[C@H](O)[C@H](O)COP(=O)([O-])[O-].O=O>>C=C[C@H]1[C@H](O[C@@H]2O[C@H](CO)[C@@H](O)[C@H](O)[C@H]2O)OC=C(C(=O)OC)[C@H]1CC(=O)[O-].CC1=C(C)C=C2C(=C1)/N=C1/C(=O)[N-]C(=O)N=C1N2C[C@H](O)[C@H](O)[C@H](O)COP(=O)([O-])[O-].[H]O[H].[H+].[H+]
Status: approved, chemically balanced.

Enzymes curated in Swiss-Prot (2 proteins, 1 organisms):
- Catharanthus roseus (Madagascar periwinkle) (Vinca rosea): SLS1, Secologanin synthase 1 (Q05047; physiological direction left-to-right; experimental; PMID:26285573); SLS2, Secologanin synthase 2 (U5NDT8; physiological direction left-to-right; experimental; PMID:26285573)

Literature: PMID:26285573
